Pathway: D-alanine biosynthesis
Organism: Desulforamulus reducens (strain ATCC BAA-1160 / DSM 100696 / MI-1) (Desulfotomaculum reducens)

Class: Amino-acid biosynthesis

Sub-pathway: D-alanine from L-alanine
Step 1 of 1: Alanine racemase, gene alr (Dred_2865), UniProt A4J8G6, EC 5.1.1.1
  L-alanine = D-alanine [RHEA:20249]
  Cofactors: pyridoxal 5'-phosphate
  Evidence for the pathway: by sequence model
